Synthesis of isobutanol using acetate as sole carbon source in Escherichia coli
Synthesis of isobutanol using acetate as sole carbon source in Escherichia coli. Pengfei Gu, et al. Microb Cell Fact. 2023;22:196. PMC10537434, F1

Constructed synthetic pathway of isobutanol from acetate in E. coli. The red stars indicate the genes that were deleted. The thick colored arrows indicate the increased flux by directly overexpressing the corresponding genes in plasmids
